MIR138 (Mir138)
Signalling relations curated in SPIKE. Organism: Homo sapiens.

Family with members: MIR138-2, MIR138-1
Downstream: MIR138 inhibits (-) RHOC by mrna stability [Jiang 2010, PMID 20232393]
Downstream: MIR138 inhibits (-) ROCK2 by mrna stability [Jiang 2010, PMID 20232393]